MAPK13
Organism: Homo sapiens
Modification: phosphorylation
Protein name: Mitogen-activated protein kinase 13

Substrates and sites (the sources may list a subunit or partner of the modifying enzyme):
- CCND3: Thr283 [PhosphoSite, phosphoELM]
- DLG1: Ser122 [PhosphoSite]; Ser158 [PhosphoSite]; Thr209 [PhosphoSite]
- EEF2K: Ser359 [HPRD, KEA, NCI-PID, PhosphoSite, REACH, SIGNOR, dbPTM, phosphoELM; PMID 11500363, 12171600, 14709557, 18337751]; Ser396 [HPRD, KEA, PhosphoNetworks, PhosphoSite, SIGNOR, phosphoELM; PMID 12171600, 14709557, 11500363]
- HSF1: Ser303 [PhosphoSite]; Ser307 [PhosphoSite]; Ser326 [PhosphoSite]
- ISL1: Ser269 [PhosphoSite]
- KAT5: Thr106 [PhosphoSite]; Thr158 [PhosphoSite]
- KRT8: Ser74 [SIGNOR; PMID 11788583]
- MAPT: Thr212 [PhosphoSite]; Thr217 [PhosphoSite]; Ser396 [NCI-PID, PhosphoSite; PMID 9199504, 9202310]; Ser404 [PhosphoSite]; Thr547 [HPRD, KEA, PhosphoSite, phosphoELM; PMID 17570479]; Thr552 [HPRD, PhosphoSite, phosphoELM]; Ser731 [HPRD, PhosphoSite, phosphoELM]; Ser739 [HPRD, NCI-PID, PhosphoSite, phosphoELM; PMID 9199504, 9202310]
- PRKD1: Ser397 [dbPTM; PMID 19135240, 19369195, 19413330]; Ser401 [dbPTM; PMID 19135240, 19369195, 19413330]
- RCSD1: Ser68 [SIGNOR; PMID 15850461]; Ser108 [SIGNOR, dbPTM; PMID 15850461, 19690332]
- SQSTM1: Thr269 [PhosphoSite, Sparser; PMID 27404485, 27768885, 34930105]; Ser272 [PhosphoSite, Sparser; PMID 27404485, 27768885, 32799865, 34930105]
- STMN1: Ser25 [HPRD, KEA, NCI-PID, PhosphoNetworks, PhosphoSite, SIGNOR, phosphoELM; PMID 11135364, 16083285, 16094384, 16964243, 17081983, 8125092, 8245003, 8325880, 8376365, 94064639, 9731215]; Ser38 [HPRD, KEA, NCI-PID, PhosphoNetworks, PhosphoSite, SIGNOR, phosphoELM; PMID 16427064, 16964243, 17081983, 8125092, 8245003, 8325880, 8325881, 8376365, 93315482, 9731215]
- TP53: Ser33 [SIGNOR, Sparser; PMID 10581258, 24818748]; Ser46 [SIGNOR; PMID 10581258]
- TP53BP1: Thr1609 [SIGNOR; PMID 24703952]